Compound K Production: Achievements and Perspectives
Compound K Production: Achievements and Perspectives. Luan Luong Chu, et al. Life (Basel). 2023 Jul;13(7):1565. PMC10381408, F4

The proposed biosynthetic pathway for CK production in engineered yeasts. Blue: yeast native enzymes; purple: P. ginseng enzymes, and green: A. thaliana enzyme. Intermediates: HMG-CoA, β-Hydroxy β-methylglutaryl-CoA; DMAPP, dimethylallyl pyrophosphate; IPP, isopentenyl pyrophosphate; FPP, farnesyl diphosphate; MVA, mevalonate; MVAP, mevalonate 5-phosphate; MVAPP, mevalonate 5-pyrophosphate; UTP, uridine triphosphate; UDP, uridine diphosphate; and UMP, uridine monophosphate. Enzymes: ACS: acetyl-CoA synthase; ADH2, alcohol dehydrogenase; HK, hexokinase; ALD6, acetaldehyde dehydrogenase; ERG10, acetyl-CoA C-acetyltransferase; ERG13, HMG-CoA synthase; HMG, 3-hydroxy-3-methylglutaryl-CoA reductase; ERG12, mevalonate kinase; ERG8, phosphomevalonate kinase; ERG19, diphosphomevalonate; IDI, isopentenyl diphosphate-isomerase; ERG20, farnesyl diphosphate synthase; ERG9, squalene synthase; ERG1, squalene epoxidase; ERG7, lansterol synthase; CPR, cytochrome P450 reductase; PPDS, protopanaxadiol synthase; UGT, UDP-glycosyltransferase; PGM: phosphoglucomutase 2; FKS1, 1,3-β-D-glucan synthase; GLC3, glycogen-branching enzyme; and ALG5, glycosyltransferase on N-linked glycosylation.

Automatic matches of the figure's words to Homo sapiens gene names (unchecked): KLHL27, PGM2, MAG
